Drug: Anhydous sodium sulfate (JP18)
KEGG drug D01732
Also called: Sodium sulfate, dried

Properties
* Formula: SO4. 2Na
* Exact mass: 141.9313
* Mol weight: 142.04

Efficacy
* Laxative

Class
* Gastrointestinal agent
* DG01770  Laxative

Classification
* Anatomical Therapeutic Chemical (ATC) classification > A ALIMENTARY TRACT AND METABOLISM > A06 DRUGS FOR CONSTIPATION > A06A DRUGS FOR CONSTIPATION > A06AD Osmotically acting laxatives > A06AD13 Sodium sulfate
* Anatomical Therapeutic Chemical (ATC) classification > A ALIMENTARY TRACT AND METABOLISM > A12 MINERAL SUPPLEMENTS > A12C OTHER MINERAL SUPPLEMENTS > A12CA Sodium > A12CA02 Sodium sulfate
* Classification of Japanese OTC drugs > Agents for digestive organs > 17 Cathartics
* Risk category of Japanese OTC drugs > Third-class OTC drugs > Crude drugs > Sodium sulfate hydrate
* Drug groups > Gastrointestinal agent > DG01770  Laxative > DG00075  Sodium sulfate
* Drugs listed in the Japanese Pharmacopoeia > Crude drugs

Comment
* Same as: C13199
* ATC code: A06AD13 A12CA02
* Chemical structure group: DG00075
* Product (mixture): D08816<JP> D11552<US> D11985<JP/US>

Cross-references
* CAS: 7757-82-6
* PubChem: 7848795
* LigandBox: D01732
* NIKKAJI: J44.043D
